Allopurinol
Cricetinae, Comparative Toxicogenomics Database, MeSH D000493

Allopurinol results in increased expression of mRNA:
- DDIT3 (PMID 12730611)
